indole-3-acetate inactivation V

Organisms with evidence: Arabidopsis thaliana
Source: MetaCyc

Identifier: PWY-5788
Synonyms: indole-3-acetate inactivation V,6-hydroxy-indole-3-acetyl amino acid biosynthesis; IAA inactivation V; indole-3-acetic acid inactivation V
Pathway class: Indole-3-acetate Inactivation
Expected taxonomic range: Embryophyta

Steps:
1. (indol-3-yl)acetate + L-phenylalanine + ATP => H+ + (indol-3-yl)acetyl-L-phenylalanine + AMP + diphosphate (EC 6.3.-.-; RXN-9084)
   enzyme: indole-3-acetyl-phenylalanine synthetase [Arabidopsis thaliana], encoded by GH3.17 (At1g28130), GH3.4 (At1g59500), GH3.6 (At5g54510), GH3.5 (At4g27260), GH3.2, GH3.3
   enzyme: indole-3-acetyl-phenylalanine synthetase, gene not recorded (protein indole-3-acetyl-amido synthetase)
2. (indol-3-yl)acetyl-L-phenylalanine => (6-hydroxy-indol-3-yl)acetyl-L-phenylalanine (RXN-9080)
   no enzyme is linked to this step in the database
3. (indol-3-yl)acetate + L-valine + ATP => H+ + (indol-3-yl)acetyl-L-valine + AMP + diphosphate (EC 6.3.-.-; RXN-9083)
   enzyme: indole-3-acetyl-valine synthetase, gene not recorded (protein indole-3-acetyl-amido synthetase)
   enzyme: indole-3-acetyl-valine synthetase [Arabidopsis thaliana], encoded by GH3.6 (At5g54510), GH3.5 (At4g27260), GH3.3
4. (indol-3-yl)acetyl-L-valine => (6-hydroxy-indol-3-yl)acetyl-L-valine (RXN-9079)
   no enzyme is linked to this step in the database

Genes (6): GH3.17, GH3.4, GH3.6, GH3.5, GH3.2, GH3.3
